Relations of Homo sapiens CYP2S1 in HumanCyc, through Pathway Commons
The pairs below are inferred automatically from reactions and complexes. Any citations are for those, not for the pair itself.

CYP2S1 catalyses a step that follows the step catalysed by ADH1B [PMID 12726989].
CYP2S1 catalyses a step that precedes the step catalysed by AKR1B1 [PMID 1537826].
CYP2S1 controls consumption of (-)-cotinine [PMID 2362266, 3557628, 8079500, 10409404, 13872096].
CYP2S1 controls production of 5'-Hydroxycotinine [PMID 10409404]; N'-Hydroxymethylnorcotinine [PMID 8079500, 10409404]; trans-3-hydroxycotinine [PMID 2362266, 3557628, 13872096].